Metrafenone: biotransformation pathway (enviPath, EAWAG-SOIL)

In the aerobic route of degradation study, metrafenone was observed to degrade slowly at 20°C, such that 66.2 – 69.0% AR was still present as the parent material at 120 DAT; calculated first order DT50 was 257 – 258 days. Very low levels of identified metabolites were found, with combined levels of CL 197675 and CL 197676 reaching maximum of 0.15% AR at 210 DAT, but not detected at 120 DAT. Unidentified radioactivity comprising a number of compounds in various extracts reached a maximum of 8.7% AR at 60 DAT. No information on metabolite formation was available from the aerobic rate of degradation study. Information on mineralisation and formation of unextracted residues was available from both aerobic 20°C studies. Mineralisation was relatively low with 1.5 - 5.3% AR as CO2 at 120DAT, with unextracted radioactivity reaching up to 17.4 - 24.8% AR at 120 DAT. Mass balance was acceptable throughout both studies. There appeared to be little indication of differences in metabolite, CO2 or unextracted residue formation with either radiolabel. A further aerobic study was conducted at 10°C. This demonstrated that degradation proceeded at a slower rate than at 20°C, with 82.0% AR remaining as parent at 120 DAT. Whilst radioactivity as ‘others’ reached a peak of 11.5% AR, no defined peak or fraction could be identified on analysis, and it likely that this category comprised numerous small components. CO2 and unextracted residues accounted for 1.4% AR and 8.2% AR respectively at 120 DAT.